# NFAT5 (nuclear factor of activated T cells 5)

Organism: Homo sapiens
Source: TRRUST v2
Content: regulatory links found by sentence-based text mining and checked by hand

Repressed targets (1):
- CCL2 (C-C motif chemokine ligand 2): PMID 22619484

Targets, direction not stated (3):
- CYP3A7 (cytochrome P450 family 3 subfamily A member 7): PMID 17600221
- TNF (tumor necrosis factor): PMID 11485737
- LTB (lymphotoxin beta): PMID 11485737
